NIBR189
Type: synthetic organic

Targets:
- GPR183 [Gpr183] (antagonist; pIC50 7.8; mouse; PMID 24678947)
- GPR183 [GPR183] (antagonist; pIC50 8.0; human; PMID 24678947)